MNXR161615: Phospholipid: diacylglycerol acyltransferase (14:0/20:5(5Z,8Z,11Z,14Z,17Z)/22:6(4Z,7Z,10Z,13Z,16Z,19Z))

Reaction: 1,2-Diacyl-sn-glycerol(14:0/20:5(5Z,8Z,11Z,14Z,17Z)) (MNXM1091508) + Phosphatidylcholine(18:0/22:6(4Z,7Z,10Z,13Z,16Z,19Z)) (MNXM1093761) = 1-18:0-2-lysophosphatidylcholine (MNXM1091651) + Triacylglycerol (14:0/20:5(5Z,8Z,11Z,14Z,17Z)/22:6(4Z,7Z,10Z,13Z,16Z,19Z)) (MNXM1094170)
Not balanced or not checked.
Compounds:
- 1,2-Diacyl-sn-glycerol(14:0/20:5(5Z,8Z,11Z,14Z,17Z)) (MNXM1091508; biggM:12dgr140205n3)
- Phosphatidylcholine(18:0/22:6(4Z,7Z,10Z,13Z,16Z,19Z)) (MNXM1093761; biggM:pc180226n3)
- 1-18:0-2-lysophosphatidylcholine (MNXM1091651; biggM:1agpc180)
- Triacylglycerol (14:0/20:5(5Z,8Z,11Z,14Z,17Z)/22:6(4Z,7Z,10Z,13Z,16Z,19Z)) (MNXM1094170; biggM:tag140205n3226n3)

The same reaction in each source database:
- BiGG PLDAGAT_MYRS_EPA_DHA_PC_4_c (Phospholipid: diacylglycerol acyltransferase (14:0/20:5(5Z,8Z,11Z,14Z,17Z)/22:6(4Z,7Z,10Z,13Z,16Z,19Z))): 1-18:0-2-lysophosphatidylcholine + Triacylglycerol (14:0/20:5(5Z,8Z,11Z,14Z,17Z)/22:6(4Z,7Z,10Z,13Z,16Z,19Z)) = 1,2-Diacyl-sn-glycerol(14:0/20:5(5Z,8Z,11Z,14Z,17Z)) + Phosphatidylcholine(18:0/22:6(4Z,7Z,10Z,13Z,16Z,19Z))
